Relations of Homo sapiens FCGR1A in Comparative Toxicogenomics Database, through Pathway Commons
Pathway Commons computed the links between genes from records about chemicals. Many just mean that two genes share a chemical or a treatment in the cited papers.

FCGR1A has its expression controlled by IFNA1 [PMID 20370541]; IFNA13 [PMID 20370541].
FCGR1A is affected by 2-(2-amino-3-methoxyphenyl)chromen-4-one [PMID 25758096]; Arsenic Trioxide [PMID 25758096]; Licochalcone B [PMID 33647349]; S-(1,2-dichlorovinyl)-L-cysteine [PMID 35811015]; all-trans-retinoic acid [PMID 15498508, 33167477]; amphotericin B [PMID 28534445]; benzo[a]pyrene [PMID 27901495]; lipopolysaccharide [PMID 35811015]; maleic acid [PMID 28392987]; nickel atom [PMID 23195993, 24768652, 25583101]; ozone [PMID 23033980]; paracetamol [PMID 29067470, 33387578]; paraquat [PMID 34097952]; sirolimus [PMID 25758096]; tamibarotene [PMID 15498508]; valproic acid [PMID 29154799]; zidovudine [PMID 20370541].